MNXR180563: JM_Cre_630

Reaction: ATP (MNXM3) [side 1] + Chlorplastic Serine (MNXM499385) [side 2] = ADP (MNXM40333) [side 1] + L-serine (MNXM737787) [side 1]
Not balanced or not checked. Transport between compartments.
Compounds:
- ATP (MNXM3; chebi:30616), C10H12N5O13P3, charge -4, SMILES NC1=NC=NC2=C1N=CN2[C@@H]1O[C@H](COP(=O)([O-])OP(=O)([O-])OP(=O)([O-])[O-])[C@@H](O)[C@H]1O
- Chlorplastic Serine (MNXM499385; seedM:cpd30008)
- ADP (MNXM40333; chebi:456216), C10H12N5O10P2, charge -3, SMILES NC1=NC=NC2=C1N=CN2[C@@H]1O[C@H](COP(=O)([O-])OP(=O)([O-])[O-])[C@@H](O)[C@H]1O
- L-serine (MNXM737787; chebi:33384), C3H7NO3, charge 0, SMILES [NH3+][C@@H](CO)C(=O)[O-]

The same reaction in each source database:
- ModelSEED rxn34111 (JM_Cre_630): ATP [inside] + Chlorplastic Serine [outside] = ADP [inside] + L-Serine [inside]
